Caption: A. Working model of scytonemin biosynthesis based on genomic analyses. UV‐A is absorbed and activates the proposed gene cluster to produce the corresponding protein products localized according to putative protein domains. UV‐A is blocked by scytonemin accumulated in the cyanobacterial sheath, which ultimately deactivates the transcription of the gene cluster and eliminates the need for the putative protein products. B. Proposed biosynthetic pathway for scytonemin and associated gene cluster in Nostoc punctiforme ATCC29133. Green genes are predicted to be involved in the biosynthesis of (precursors of) aromatic amino acids, while most of the red genes (e.g. scyA–scyF) are predicted to be involved in scytonemin biosynthesis. Continuous arrows signify gene products that are functionally characterized, whereas broken arrows indicate the gene products that are still to be functionally characterized. Adapted from ) and ), with kind permission from Springer Science+Business Media.
Paper: Microbial sunscreens. Roland J. Siezen. Microb Biotechnol. 2011 Jan;4(1):1-7. PMC3815790, F4
Pathway figure: Microbial sunscreens
